Curated chemical-gene interactions, Comparative Toxicogenomics Database
Organism: Sus scrofa

Interactions in context:
- [the compound co-treated with Ascorbic Acid co-treated with Dexamethasone] results in increased expression of ALPL mRNA (PMID 30481989)
- bisphenol A diglycidyl ether promotes the reaction [[the compound co-treated with Ascorbic Acid co-treated with Dexamethasone] results in increased expression of ALPL mRNA] (PMID 30481989)
- [the compound co-treated with Ascorbic Acid co-treated with Dexamethasone] results in increased expression of BCL2L1 mRNA (PMID 30481989)
- [Troglitazone co-treated with the compound co-treated with Ascorbic Acid co-treated with Dexamethasone] results in increased expression of CASP3 mRNA (PMID 30481989)
- [the compound co-treated with Ascorbic Acid co-treated with Dexamethasone] results in increased expression of CEBPA mRNA (PMID 30481989)
- Troglitazone promotes the reaction [[the compound co-treated with Ascorbic Acid co-treated with Dexamethasone] results in increased expression of CEBPA mRNA] (PMID 30481989)
- [the compound co-treated with Ascorbic Acid co-treated with Dexamethasone] results in increased expression of COL1A1 mRNA (PMID 30481989)
- bisphenol A diglycidyl ether promotes the reaction [[the compound co-treated with Ascorbic Acid co-treated with Dexamethasone] results in increased expression of COL1A1 mRNA] (PMID 30481989)
- [the compound co-treated with Ascorbic Acid co-treated with Dexamethasone] results in increased expression of CTNNB1 mRNA (PMID 30481989)
- bisphenol A diglycidyl ether promotes the reaction [[the compound co-treated with Ascorbic Acid co-treated with Dexamethasone] results in increased expression of CTNNB1 mRNA] (PMID 30481989)
- Troglitazone promotes the reaction [[the compound co-treated with Ascorbic Acid co-treated with Dexamethasone] results in increased expression of CTNNB1 mRNA] (PMID 30481989)
- [the compound co-treated with Ascorbic Acid co-treated with Dexamethasone] results in increased expression of FABP4 mRNA (PMID 30481989)
- bisphenol A diglycidyl ether inhibits the reaction [[the compound co-treated with Ascorbic Acid co-treated with Dexamethasone] results in increased expression of FABP4 mRNA] (PMID 30481989)
- Troglitazone promotes the reaction [[the compound co-treated with Ascorbic Acid co-treated with Dexamethasone] results in increased expression of FABP4 mRNA] (PMID 30481989)
- [the compound co-treated with Ascorbic Acid co-treated with Dexamethasone] results in increased expression of IGF1 mRNA (PMID 30481989)
- Troglitazone promotes the reaction [[the compound co-treated with Ascorbic Acid co-treated with Dexamethasone] results in increased expression of IGF1 mRNA] (PMID 30481989)
- [the compound co-treated with Ascorbic Acid co-treated with Dexamethasone] results in increased expression of IGF1R mRNA (PMID 30481989)
- Troglitazone promotes the reaction [[the compound co-treated with Ascorbic Acid co-treated with Dexamethasone] results in increased expression of IGF1R mRNA] (PMID 30481989)
- [the compound co-treated with Ascorbic Acid co-treated with Dexamethasone] results in increased expression of PPARG mRNA (PMID 30481989)
- bisphenol A diglycidyl ether inhibits the reaction [[the compound co-treated with Ascorbic Acid co-treated with Dexamethasone] results in increased expression of PPARG mRNA] (PMID 30481989)
- Troglitazone promotes the reaction [[the compound co-treated with Ascorbic Acid co-treated with Dexamethasone] results in increased expression of PPARG mRNA] (PMID 30481989)
- [the compound co-treated with Ascorbic Acid co-treated with Dexamethasone] results in increased expression of RUNX2 mRNA (PMID 30481989)
- bisphenol A diglycidyl ether promotes the reaction [[the compound co-treated with Ascorbic Acid co-treated with Dexamethasone] results in increased expression of RUNX2 mRNA] (PMID 30481989)
- [the compound co-treated with Ascorbic Acid co-treated with Dexamethasone] results in increased expression of SPP1 mRNA (PMID 30481989)
- bisphenol A diglycidyl ether promotes the reaction [[the compound co-treated with Ascorbic Acid co-treated with Dexamethasone] results in increased expression of SPP1 mRNA] (PMID 30481989)
- Troglitazone promotes the reaction [[the compound co-treated with Ascorbic Acid co-treated with Dexamethasone] results in increased expression of SPP1 mRNA] (PMID 30481989)

Effects on cell and tissue processes:
- [the compound co-treated with Ascorbic Acid co-treated with Dexamethasone] results in increased cellular calcium ion homeostasis, in Skin, Stem Cells, Cells, Cultured (PMID 30481989)
- bisphenol A diglycidyl ether promotes the reaction [[the compound co-treated with Ascorbic Acid co-treated with Dexamethasone] results in increased cellular calcium ion homeostasis], in Skin, Stem Cells, Cells, Cultured (PMID 30481989)
- Troglitazone promotes the reaction [[the compound co-treated with Ascorbic Acid co-treated with Dexamethasone] results in increased cellular calcium ion homeostasis], in Skin, Stem Cells, Cells, Cultured (PMID 30481989)
- [the compound co-treated with Ascorbic Acid co-treated with Dexamethasone] results in increased fat cell differentiation, in Skin, Stem Cells, Cells, Cultured (PMID 30481989)
- [the compound co-treated with Ascorbic Acid co-treated with Dexamethasone] results in increased lipid droplet formation, in Skin, Stem Cells, Cells, Cultured (PMID 30481989)
- bisphenol A diglycidyl ether inhibits the reaction [[the compound co-treated with Ascorbic Acid co-treated with Dexamethasone] results in increased lipid droplet formation], in Skin, Stem Cells, Cells, Cultured (PMID 30481989)
- Troglitazone promotes the reaction [[the compound co-treated with Ascorbic Acid co-treated with Dexamethasone] results in increased lipid droplet formation], in Skin, Stem Cells, Cells, Cultured (PMID 30481989)
- [the compound co-treated with Ascorbic Acid co-treated with Dexamethasone] results in increased osteoblast differentiation, in Skin, Stem Cells, Cells, Cultured (PMID 30481989)

Compound: beta-glycerophosphoric acid (MeSH C031463)
